Candidate Homo sapiens genes, from OCR of the figure and alias matching: MASTL, ENSA, ARPP19

Caption: Schematic representation of the possible approaches for MASTL therapeutic targeting and the expected biological outcomes from each strategy. (A) Inhibition of MASTL kinase activity could lead to decreased MASTL autophosphorylation [] and attenuation of the MASTL- Endosulfine alpha (ENSA)/ cAMP-regulated phosphoprotein 19 (ARPP19)- Protein phosphatase 2A (PP2A) pathway, cell proliferation, and tumor growth. (B) Targeted degradation of MASTL could lead to decreased cancer cell invasion and metastasis via reduced Rho guanine nucleotide exchange factor 2 (GEF-H1) expression and myocardin related transcription factor A (MRTF-A) activity. (C) Inhibition of the interaction between MASTL and MRTF-A could lead to decreased MRTF-A activity, and, thus, reduced cancer cell motility.
Paper: Kinase-Independent Functions of MASTL in Cancer: A New Perspective on MASTL Targeting. James Ronald William Conway, et al. Cells. 2020 Jul;9(7):1624. PMC7407770, Figure 4
Pathway figure: Possible approaches for MASTL therapeutic targeting and the expected biological outcomes from each strategy
